Pathway figure: Activation of mGlu5 receptors triggers diverse distinct and converging signalling pathways
Paper: Metabotropic glutamate receptor subtype 5: molecular pharmacology, allosteric modulation and stimulus bias. K Sengmany, et al. Br J Pharmacol. 2016 Oct;173(20):3001-3017. PMC5341252, F1

Caption: Activation of mGlu5 receptors triggers diverse distinct and converging signalling pathways. The group I mGlu receptor family preferentially couples to Gq, leading to activation of the canonical PLC–IP3–DAG–Ca2+pathway. As reviewed in the text, mGlu5 receptors promiscuously couple to other G proteins as well as alternate second messengers and kinases via mechanisms that can be independent of Ca2+ mobilization. Protein–protein interactions with scaffolding and regulatory proteins (blue ovals) add further diversity: integrating different signalling pathways, directly mediating interactions between mGlu5 receptors and ion channels such as the NMDA receptor and regulating the activity of the mGlu5 receptor itself. As an additional level of complexity, the signalling pathways and effectors stimulated by mGlu5 receptor activation also show considerable cell type dependence.
